Molecular networks between genes involved in NB development by the data mining IPA software
11q deletion in neuroblastoma: a review of biological and clinical implications. Vid Mlakar, et al. Mol Cancer. 2017;16:114. PMC5492892, F1

Molecular networks between genes involved in NB development by the data mining IPA software. Nine genes (red and green) on 11q recognized in regulatory networks involving MYCN, MAPK, PGE2, ATM and p53 (experimentally described interaction only). All genes presented in this figure are highly associated with cancer (27/36 molecules, p-value = 2.41E-18). Where appropriate, proteins (white) were added by IPA software to complete the pathway. Legend contains description of basic protein functions, nature of interaction and relation to commonly mutated genes in NB or 11q deletion [, ]

Candidate Homo sapiens genes, from OCR of the figure and alias matching: MMP20, CHEK2, ATRX, TERT, KRAS, BRCA1, PALB2, MYCN, BCL2, ALK
Candidate Mus musculus genes, from OCR of the figure and alias matching: Mmp20, Chek2, Atrx, Tert, Kras, Brca1, Palb2, Mycn, Bcl2, Alk, Nras
